# (1S,2S,4R)-Iso-dihydrocarveol
KEGG compound C11399

[Properties]
  Formula: C10H18O
  Exact mass: 154.1358
  Mol weight: 154.25

[Reactions]
  (1S,2S,4R)-Iso-dihydrocarveol + NAD+ <=> (1S,4R)-Iso-dihydrocarvone + NADH + H+ (R06382, EC 1.1.1.296)

[Pathways]
  Limonene and pinene degradation (map00903)

[Classification]
  Lipids > PR  Prenol lipids > PR01 Isoprenoids > PR0102 C10 isoprenoids (monoterpenes) > PR010209 Menthane monoterpenoids
  Phytochemical compounds > Terpenoids > Monoterpenoids (C10) > Cyclic monoterpenes

[Cross-references]
  PubChem: 13573
  ChEBI: 50233
  LIPIDMAPS: LMPR0102090034
  J-GLOBAL: J759.142J
